Complex: RAG guanosine triphosphatase complex, RAGB-RAGC variant
Organism: Homo sapiens
Complex Portal accession: CPX-2514
Also called: RagB/C complex
Assembly: Heterodimer

GTPase which is tethered to lysosomal membranes through its association with the Ragulator complex (CPX-4741). High amino acid levels drive GTP binding and the resulting active complex binds to RPTOR (Q8N122) thus recruiting the mTORC1 complex (CPX-503) to the lysosomal surface. Amino acid deprivation induces the conversion of the complex to its inactive GDP-bound state. GATOR1 (CPX-6226) functions as a GTPase activating protein (GAP) complex and stimulates RRAGB GTPase activity to turn it into its inactive GDP-bound form.

Properties: RAG heterodimers are only active for mTORC1 binding when RRAGA or RRAGB is GTP-bound and RRAGC or RRAGD is GDP-bound GTP binding to one RRAG protein locks the heterodimer to prevent GTP binding and induces GTP hydrolysis by the other subunit.

Gene Ontology: Gtr1-Gtr2 GTPase complex (GO:1990131); positive regulation of TORC1 signaling (GO:1904263); GTPase activity (GO:0003924)

Components:
GTP(4-) (CHEBI:37565), 1 copy
GDP(3-) (CHEBI:58189), 1 copy
RRAGB (Ras-related GTP-binding protein B, UniProt Q5VZM2), 1 copy
RRAGC (Ras-related GTP-binding protein C, UniProt Q9HB90), 1 copy

EC: 3.6.5
Rhea reactions: RHEA:19669
Reactome: R-HSA-5653945
Evidence: physical interaction evidence used in manual assertion (ECO:0000353); intact:EBI-993067
References: PMID 31601764, PMID 36097072, PMID 23723238